aromatic-amino-acid:glyoxylate aminotransferase
KEGG reaction R03121

[Equation]
Aromatic amino acid + Glyoxylate <=> Aromatic oxo acid + Glycine

[Compounds]
  Glycine (C00037, C2H5NO2)
  Glyoxylate (C00048, C2H2O3)
  Aromatic oxo acid (C00972, C3H3O3R)
  Aromatic amino acid (C01021, C3H6NO2R)

[Substrate-product pairs]
  Aromatic oxo acid / Aromatic amino acid (RC00006)
  Glycine / Glyoxylate (RC00018)

[Enzymes]
  aromatic-amino-acid---glyoxylate transaminase (EC 2.6.1.60)

[Comment]
  R=aromatic ring

[Cross-references]
  RHEA: 10903
